Increased, Proliferation (Endothelial cells)
Key event 1189, AOP-Wiki

Level of organisation: Cellular
Cell type: endothelial cell
Component: process endothelial cell proliferation (GO:0001935), action increased
Upstream events: Altered, Protein Production
Downstream events: Increased, Angiogenesis

Part of:
- Estrogen receptor activation leading to breast cancer (AOP 200, as key event)